Kinetic measurements of one enzymatic reaction
Clostridium propionicum: acrylyl-CoA reductase (NADH) (EC 1.3.1.95).
  forward direction; rate law Michaelis-Menten; pH 7.5, 25 °C; concentration(Ferricenium hexafluorophosphate) 0.0002 M, concentration(FAD) 1e-05 M, Vmax 1.333e-05 ± 1.667e-06 katal g^-1, Km(Propanoyl-CoA) 5e-05 ± 5e-06 M, kcat 2 s^-1, concentration(Propanoyl-CoA) 0 to 0.0004 M, kcat/Km(Propanoyl-CoA) 4e+04 M^-1 s^-1

Reaction: Propanoyl-CoA + Ferricenium hexafluorophosphate <-> Acryloyl-CoA + Ferrocene + Hexafluorophosphate (SABIO-RK)